Edetic Acid
Cricetulus griseus, Comparative Toxicogenomics Database, MeSH D004492

Edetic Acid results in decreased activity of protein:
- PAM (PMID 16704972)
